MNXR202010: reaction in the MetaNetX namespace

Reaction: aristolene (MNXM119327) + diphosphate (MNXM11) = (2E,6E)-farnesyl diphosphate (MNXM1363833)
Mass and charge balanced.
Compounds:
- aristolene (MNXM119327; chebi:167397), C15H24, charge 0, SMILES CC1CCCC2=CCC3C(C3(C)C)C21C
- diphosphate (MNXM11; chebi:33019), HO7P2, charge -3, SMILES [H]OP(=O)([O-])OP(=O)([O-])[O-]
- (2E,6E)-farnesyl diphosphate (MNXM1363833; chebi:175763), C15H25O7P2, charge -3, SMILES CC(C)=CCC/C(C)=C/CC/C(C)=C/COP(=O)([O-])OP(=O)([O-])[O-]

The same reaction in each source database:
- Rhea 73963: (2E,6E)-farnesyl diphosphate = aristolene + diphosphate
